A KEGG ortholog group

[Functional classification]
KEGG Orthology (KO) > Brite Hierarchies > Protein families: metabolism > Protein phosphatases and associated proteins
Protein phosphatases and associated proteins > Protein serine/threonine phosphatases > Phosphoprotein phosphatases (PPPs) > Protein phosphatase-1 > PP1-interacting proteins (PIPs)

Name of this ortholog: G patch domain-containing protein 2
KEGG ortholog K17569
Symbol: GPATCH2

[Genes in model organisms]
Homo sapiens (human): GPATCH2, GPATCH2L
Mus musculus (house mouse): Gpatch2, Gpatch2l
Drosophila melanogaster (fruit fly): CG4281
Arabidopsis thaliana (thale cress): AT3G09850
Rattus norvegicus (rat): Gpatch2, Gpatch2l
Danio rerio (zebrafish): gpatch2
Oryza sativa japonica (Japanese rice): 4345179

[References]
Hendrickx A et al. Docking motif-guided mapping of the interactome of protein phosphatase-1. Chem Biol 16:365-71 (2009) doi:10.1016/j.chembiol.2009.02.012
